# catharanthine synthase
KEGG ortholog K27794
Symbol: CS
EC: 5.5.1.37

Reactions catalysed
Dehydrosecodine <=> Catharanthine (R13347)

Pathways
Indole alkaloid biosynthesis (map00901)
Metabolic pathways (map01100)
Biosynthesis of secondary metabolites (map01110)

Modules
Vinblastine biosynthesis, geissoschizine => vinblastine (M00965)

Functional classification
Enzymes > 5. Isomerases > 5.5  Intramolecular lyases > 5.5.1  Intramolecular lyases (only sub-subclass identified to date) > 5.5.1.37  catharanthine synthase

References
Qu Y et al. Solution of the multistep pathway for assembly of corynanthean, strychnos, iboga, and aspidosperma monoterpenoid indole alkaloids from 19E-geissoschizine. Proc Natl Acad Sci U S A 115:3180-3185 (2018) PMID:29511102
